st3gal4 (ZFIN:ZDB-GENE-050309-174)
Organism: Danio rerio
Type: Gene Ontology causal activity model

Annotated activities:
- st3gal4 has catalytic activity [PMID 15843597]